Ace3 (MGI:MGI:3644400)
Organism: Mus musculus
Type: Gene Ontology causal activity model

Annotated activities:
- Ace3 has protein binding; input Izumo1 [physical interaction: PMID 20421979]
Other statements:
- Ace3 (located in acrosomal vesicle (part of sperm)) [direct assay: PMID 20421979]